si:ch211-212d10.1 (ZFIN:ZDB-GENE-050208-355)
Organism: Danio rerio
Type: Gene Ontology causal activity model

Other statements:
- si:ch211-212d10.1 (located in cytoplasm) [PMID 25139857]